MNXR97349: Linoleate desaturase (18:3(9Z,12Z,15Z)/18:4(5Z,9Z,12Z,15Z))

Reaction: 2 NADH (MNXM10) + Diacylglyceryl-N,N,N-trimethylhomoserine (18:2(9Z,12Z)/18:4(5Z,9Z,12Z,15Z)) (MNXM146382) + O2 (MNXM735438) = Diacylglyceryl-N,N,N-trimethylhomoserine (18:3(9Z,12Z,15Z)/18:4(5Z,9Z,12Z,15Z)) (MNXM146555) + 2 NAD(+) (MNXM8) + 2 H2O (WATER)
Not balanced or not checked.
Compounds:
- NADH (MNXM10; chebi:57945), C21H27N7O14P2, charge -2, SMILES NC(=O)C1=CN([C@@H]2O[C@H](COP(=O)([O-])OP(=O)([O-])OC[C@H]3O[C@@H](N4C=NC5=C4N=CN=C5N)[C@H](O)[C@@H]3O)[C@@H](O)[C@H]2O)C=CC1
- Diacylglyceryl-N,N,N-trimethylhomoserine (18:2(9Z,12Z)/18:4(5Z,9Z,12Z,15Z)) (MNXM146382; biggM:dgts1829Z12Z1845Z9Z12Z15Z)
- O2 (MNXM735438; chebi:15379), O2, charge 0, SMILES O=O
- Diacylglyceryl-N,N,N-trimethylhomoserine (18:3(9Z,12Z,15Z)/18:4(5Z,9Z,12Z,15Z)) (MNXM146555; biggM:dgts1839Z12Z15Z1845Z9Z12Z15Z)
- NAD(+) (MNXM8; chebi:57540), C21H26N7O14P2, charge -1, SMILES NC(=O)C1=CC=C[N+]([C@@H]2O[C@H](COP(=O)([O-])OP(=O)([O-])OC[C@H]3O[C@@H](N4C=NC5=C4N=CN=C5N)[C@H](O)[C@@H]3O)[C@@H](O)[C@H]2O)=C1
- H2O (WATER; mnx:WATER), H2O, charge 0, SMILES [H]O[H]

The same reaction in each source database:
- BiGG DGTSDS1839Z12Z15Z1845Z9Z12Z15Z1 (Linoleate desaturase (18:3(9Z,12Z,15Z)/18:4(5Z,9Z,12Z,15Z))): 2 H2O H2O + 2 Nicotinamide adenine dinucleotide + Diacylglyceryl-N,N,N-trimethylhomoserine (18:3(9Z,12Z,15Z)/18:4(5Z,9Z,12Z,15Z)) = 2 Nicotinamide adenine dinucleotide - reduced + O2 O2 + Diacylglyceryl-N,N,N-trimethylhomoserine (18:2(9Z,12Z)/18:4(5Z,9Z,12Z,15Z))
- ModelSEED rxn34952 (linoleate desaturase (18:3(9Z,12Z,15Z)/18:4(5Z,9Z,12Z,15Z)); R_DGTSDS1839Z12Z15Z1845Z9Z12Z15Z1): 2 NADH + O2 + 2 H+ + diacylglyceryl-N,N,N-trimethylhomoserine (18:2(9Z,12Z)/18:4(5Z,9Z,12Z,15Z)) = 2 H2O + 2 NAD + diacylglyceryl-N,N,N-trimethylhomoserine (18:3(9Z,12Z,15Z)/18:4(5Z,9Z,12Z,15Z))
